EC 3.4.22.58: caspase-5

Other names: CASP-5; ICErel-III; Ich-3; ICH-3 protease
Class: Hydrolases (EC 3.-.-.-) > Acting on peptide bonds (peptidases) (EC 3.4.-.-) > Cysteine endopeptidases (EC 3.4.22.-)
Reaction catalysed:
- Strict requirement for Asp at the P1 position. It has a preferred cleavage sequence of Tyr-Val-Ala-Asp-|- but also cleaves at Asp-Glu-Val-Asp-|-
Comments:
- This enzyme is part of the family of inflammatory-caspases, which also includes caspase-1 (EC 3.4.22.36) and caspase-4 (EC 3.4.22.57) in humans and caspase-11 (EC 3.4.22.64), caspase-12, caspase-13 and caspase-14 in mice.
- Contains a caspase-recruitment domain (CARD) in its N-terminal prodomain, which plays a role in procaspase activation.
- The enzyme is able to cleave itself and the p30 caspase-1 precursor, but is very inefficient at generating mature interleukin-1beta (IL-1beta) from pro-IL-1beta.
- Both this enzyme and caspase-4 can cleave pro-caspase-3 to release the small subunit (p12) but not the large subunit (p17).
- Unlike caspase-4, this enzyme can be induced by lipopolysaccharide.
- Belongs to peptidase family C14.

Swiss-Prot proteins (2 in 2 organisms):
- Danio rerio (Zebrafish) (Brachydanio rerio): caspb (Q504J1)
- Homo sapiens (Human): CASP5 (P51878)
